Unveiling the impact of CDK8 on tumor progression: mechanisms and therapeutic strategies
Unveiling the impact of CDK8 on tumor progression: mechanisms and therapeutic strategies. Xiaomin Yin, et al. Front Pharmacol. 2024;15:1386929. PMC11006979, F2

CDK8 regulates transcription by phosphorylating transcription factors directly. (A) Phosphorylation of R-Smads and Smad4 assembly occur in the cytoplasm, followed by their transfer to the nucleus. Then, CDK8 is further phosphorylated, which can activate transcription factor interactions to promote the phosphorylation of R-Smads that can be ubiquitinated and degraded. (B) NICD enter into the nucleus and stimulates CDK8 to control the function of NICD by phosphorylating NICD, followed by ubiquitination and degradation, thus terminating the NOTCH signaling pathway. (C) Tyr701-phosphorylated STAT1 forms a dimer, which is conveyed to nucleus for subsequent phosphorylation of STAT1a by CDK8/CCNC to promote transcription. (D) CDK8/CCNC induces increased ubiquitination and protein degradation of SREBP through phosphorylation of SREBP.

Candidate Homo sapiens genes, from OCR of the figure and alias matching: SMAD4, CDK8, CDK9, STAT1
